E3 ubiquitin ligase: MARCHF8 (membrane associated ring-CH-type finger 8)
Species: Homo sapiens
Database: UbiBrowser, known E3 ligase substrates
Description: E3 family: RING

Substrates (21):
- A2M (alpha-2-macroglobulin): We demonstrated that MARCH8 interacts with and ubiquitinates CDH1 and beta2M; PMID 33540066
- CGAS (cyclic GMP-AMP synthase): MARCH8-mediated, K63-linked polyubiquitylation of cGAS at Lys411 impeded the DNA binding ability of cGAS and impaired the production of cGAMP; PMID 35503863
- SOD1 (superoxide dismutase 1): PMID 22199232
- HLA-DRB5 (major histocompatibility complex, class II, DR beta 5): Ubiquitinated by MARCH1 and MARCH8 at Lys-254 leading to down-regulation of MHC class II (Probable)
- HLA-DRB3 (major histocompatibility complex, class II, DR beta 3): Ubiquitinated by MARCH1 and MARCH8 at Lys-254 leading to sorting into the endosome system and down-regulation of MHC class II (Probable)
- CIITA (class II major histocompatibility complex transactivator): PMID 19566897
- CYP3A4 (cytochrome P450 family 3 subfamily A member 4): PMID 22199232
- TFRC (transferrin receptor): PMID 22199232
- SLC3A2 (solute carrier family 3 member 2): PMID 21757542
- FASN (fatty acid synthase): PMID 22199232
- HLA-DRA (major histocompatibility complex, class II, DR alpha): Ubiquitinated by MARCH1 or MARCH8 at Lys-244 leading to down-regulation of MHC class II
- LZTR1 (leucine zipper like post translational regulator 1): PMID 30759391
- CD86 (CD86 molecule): E3 ubiquitin-protein ligase that may regulate immune responses by promoting ubiquitination of MHC-II and CD86, which leads to their subsequent endocytosis and lysosomal degradation
- CDH1 (cadherin 1): We demonstrated that MARCH8 interacts with and ubiquitinates CDH1 and beta2M; PMID 33540066
- CD274 (CD274 molecule): Membrane-associated RING-CH 8 functions as a novel PD-L1 E3 ligase to mediate PD-L1 degradation induced by EGFR inhibitors; PMID 34183449
- MAVS (mitochondrial antiviral signaling protein): Recently, we have revealed that IFN (interferon)-induced BST2 recruits the E3 ubiquitin ligase MARCH8 to catalyze the K27-linked ubiquitination of MAVS for CALCOCO2-directed autophagic degradation, hence inhibiting DDX58-mediated type I interferon signaling through a negative feedback loop.; PMID 29165031
- HLA-DRB4 (major histocompatibility complex, class II, DR beta 4): Ubiquitinated by MARCH1 and MARCH8 at Lys-254 leading to sorting into the endosome system and down-regulation of MHC class II
- IL1RAP (interleukin 1 receptor accessory protein): The E3 ubiquitin ligase MARCH8 negatively regulates IL-1beta-induced NF-kappaB activation by targeting the IL1RAP coreceptor for ubiquitination and degradation; PMID 22904187
- HLA-DRB1 (major histocompatibility complex, class II, DR beta 1): Ubiquitinated by MARCH1 and MARCH8 at Lys-254 leading to sorting into the endosome system and down-regulation of MHC class II (Probable)
- CD74 (CD74 molecule): PMID 22199232
- ATXN3 (ataxin 3): PMID 22199232
